MNXR170386: reaction in the MetaNetX namespace

Reaction: (2E)-hexadecenoyl-[ACP] + NADH = hexadecanoyl-[ACP] + NAD(+)
Not balanced or not checked.
Compounds:
- (2E)-hexadecenoyl-[ACP] (MNXM1091261; rheaG:9651)
- NADH (MNXM10; chebi:57945), C21H27N7O14P2, charge -2, SMILES NC(=O)C1=CN([C@@H]2O[C@H](COP(=O)([O-])OP(=O)([O-])OC[C@H]3O[C@@H](N4C=NC5=C4N=CN=C5N)[C@H](O)[C@@H]3O)[C@@H](O)[C@H]2O)C=CC1
- hexadecanoyl-[ACP] (MNXM1091262; rheaG:9652)
- NAD(+) (MNXM8; chebi:57540), C21H26N7O14P2, charge -1, SMILES NC(=O)C1=CC=C[N+]([C@@H]2O[C@H](COP(=O)([O-])OP(=O)([O-])OC[C@H]3O[C@@H](N4C=NC5=C4N=CN=C5N)[C@H](O)[C@@H]3O)[C@@H](O)[C@H]2O)=C1

The same reaction in each source database:
- Rhea 54900: (2E)-hexadecenoyl-[ACP] + NADH + H(+) = hexadecanoyl-[ACP] + NAD(+)
